Organism: Homo sapiens
Source: CORUM
Cell line: HEK 293 cell
Purification: anti tag coimmunoprecipitation
Reference: PMID 22016385

Subunits (3):
- DERL1 (derlin 1): Derlin-1
- SELENOK (selenoprotein K): Selenoprotein K
- VCP (valosin containing protein): Transitional endoplasmic reticulum ATPase

Complex: VCP-SELK-DERL1 complex
SelK has higher affinity for Derlin-1, whereas SelS has higher affinity for Derlin-2. This suggests that the selenoproteins SelK and SelS could determine the nature of the substrate translocated through the Derlin channel.
Synonyms: p97-SELENOK-DERL1 complex
Functions: endoplasmic reticulum unfolded protein response; ERAD pathway
